Type: protein
Organism: Homo sapiens

Targets:
[this protein] up-regulates the activity of ACKR4 by binding. PMID 23341447
[this protein] up-regulates CCR9 by binding. PMID 11159507

Regulator: CCL25
Identifier: O15444
Protein name: C-C motif chemokine 25